Pathway: 1,4-dihydroxy-2-naphthoate biosynthesis
Organism: Actinobacillus pleuropneumoniae serotype 5b (strain L20)

Class: Quinol/quinone metabolism

Sub-pathway: 1,4-dihydroxy-2-naphthoate from chorismate
Step 2 of 7: 2-succinyl-5-enolpyruvyl-6-hydroxy-3-cyclohexene-1-carboxylate synthase, gene menD (APL_1750), UniProt A3N348, EC 2.2.1.9
  isochorismate + 2-oxoglutarate + H(+) = 5-enolpyruvoyl-6-hydroxy-2-succinyl-cyclohex-3-ene-1-carboxylate + CO2 [RHEA:25593]
  Cofactors: Mg(2+), Mn(2+), thiamine diphosphate
  Function: Catalyzes the thiamine diphosphate-dependent decarboxylation of 2-oxoglutarate and the subsequent addition of the resulting succinic semialdehyde-thiamine pyrophosphate anion to isochorismate to yield 2-succinyl-5-enolpyruvyl-6-hydroxy-3-cyclohexene-1-carboxylate (SEPHCHC).
  Evidence for the pathway: by sequence model
